Caption: . Abnormal interactions between allergen and the host immune system in gastrointestinal tissue in eosinophilic esophagitis (EoE) pathogenesis. Antigen presenting cells present food allergens as major histocompatibility complex class II conjugates to T-cell receptors on naive T cells. T cells then differentiate into T-helper type 1 (Th1) or Th17 cells, which secrete different pro-inflammatory and anti-inflammatory cytokines leading to recruitment of humoral and cellular factors of innate immunity. In healthy tissues (left), immune homeostasis is maintained by interdependent control exerted by sufficient Treg cells. In mucosal response in EoE (right), dysfunctional regulation of Th1 or Th17 pathways triggers an unregulated inflammatory response and recruitment of innate immune cells. Cytokine levels elevation can promote oxidative tissue damage and facilitate proteolytic peptides and enzymes recruitments, eventually presenting as gastrointestinal disease. Furthermore, enactment Th2 pathway can prompt plasma cells identifying fungal cell wall antigens and delivering antiglycan antibodies production. IL, interleukin; NKT, natural killer T; ICAM, intercellular adhesion molecule; VCAM, vascular cell adhesion molecule.
Paper: Signals from the various immune cells in promoting food allergy-induced eosinophilic esophagitis like disease. Priscilia Lianto, et al. Asia Pac Allergy. 2019 Jul;9(3):e28. PMC6676061, Fig. 3
Pathway figure: Signals from the various immune cells in promoting food allergy-induced eosinophilic esophagitis like disease
